# Cohesin-SA2 complex

Organism: Homo sapiens
Source: CORUM
Cell line: HeLa cells
Purification: affinity chromatography technology
Reference: PMID 11250156

The cohesin complex binds directly to double-stranded DNA and induces the formation of large protein-DNA aggregates.

Subunits (4):
- RAD21 (RAD21 cohesin complex component): Double-strand-break repair protein rad21 homolog
- SMC1A (structural maintenance of chromosomes 1A): Structural maintenance of chromosomes protein 1A
- SMC3 (structural maintenance of chromosomes 3): Structural maintenance of chromosomes protein 3
- STAG2 (STAG2 cohesin complex component): Cohesin subunit SA-2

Functions: mitotic cell cycle; M phase; DNA binding; chromosome; chromosome segregation
